Proton-coupled Amino acid Transporter 2
Class: transporter
Family: SLC36 family of proton-coupled amino acid transporters
Genes: human SLC36A2; mouse Slc36a2; rat Slc36a2

Ligands:
- α-methyl-D,L-tryptophan (inhibitor, inhibition, non-selective; pIC50 2.5; human; PMID 20691150)
- 5-hydroxy-L-tryptophan (inhibitor, inhibition, non-selective; pIC50 2.8; human; PMID 20691150)